Nisoldipine
Mus musculus, Comparative Toxicogenomics Database, MeSH D015737

Effects on cell and tissue processes:
- REN2 protein mutant form affects the reaction [Nisoldipine affects glomerular filtration], in Kidney Glomerulus (PMID 8761905)
- Nisoldipine inhibits the reaction [oligomycin A results in increased negative regulation of ATP biosynthetic process], in Myocytes, Cardiac, Cell Line (PMID 28942281)
- Nisoldipine inhibits the reaction [Oxygen deficiency results in increased negative regulation of ATP biosynthetic process], in Myocytes, Cardiac, Cell Line (PMID 28942281)
- Nisoldipine results in decreased positive regulation of mitochondrial membrane potential, in Myocytes, Cardiac, Cell Line (PMID 28942281)
- REN2 protein mutant form affects the reaction [Nisoldipine affects renal sodium excretion], in Urine (PMID 8761905)
